Organism: Homo sapiens

Regulation collected from pathway and interaction resources:
- AR (Androgen receptor) regulates transcription of [this gene product] [HTRIdb; PMID 20610535]
- FOXP3 (Forkhead box protein P3) regulates transcription of [this gene product] [HTRIdb; PMID 20554955]

Intercellular roles and location: intracellular, transmembrane

Target: ARHGAP11B
Identifier: Q3KRB8
Protein name: Inactive Rho GTPase-activating protein 11B